A lipid-related gene of Rattus norvegicus (LIPID MAPS Proteome Database).

KEGG pathways: Metabolic pathways; N-Glycan biosynthesis; N-glycan precursor biosynthesis
Reactome pathways: Asparagine N-linked glycosylation; Biosynthesis of the N-glycan precursor (dolichol lipid-linked oligosaccharide, LLO) and transfer to a nascent protein; Metabolism of proteins; Post-translational protein modification; Synthesis of dolichyl-phosphate-glucose; Synthesis of substrates in N-glycan biosythesis
GO function: transferase activity, transferring glycosyl groups (IEA)
GO process: determination of left/right symmetry (IEA)
GO component: membrane (IEA)
Domains: Glycosyltransferase 2-like; Nucleotide-diphospho-sugar transferases

Together, these records describe LMP013127, ALG5, dolichyl-phosphate beta-glucosyltransferase (Rattus norvegicus).